Curated chemical-gene interactions, Comparative Toxicogenomics Database
Organism: Homo sapiens

Interactions in context:
- SNCA protein results in increased susceptibility to the compound (PMID 16239214)

Compound: stigmatellin (MeSH C041573)
